RHEA:60452: isethionate sulfite-lyase

Enzyme classification: EC 4.4.1.38, isethionate sulfite-lyase
Equation: 2-hydroxyethane-1-sulfonate = acetaldehyde + sulfite + H(+)
Participants:
- 2-hydroxyethane-1-sulfonate [isethionate]: CHEBI:61904; formula C2H5O4S, charge -1; SMILES O=S(=O)([O-])CCO
- acetaldehyde: CHEBI:15343; formula C2H4O, charge 0; SMILES CC=O
- sulfite: CHEBI:17359; formula O3S, charge -2; SMILES O=S([O-])[O-]
- H(+) [hydron]: CHEBI:15378; formula H, charge 1; SMILES [H+]
Reaction SMILES (left to right): O=S(=O)([O-])CCO>>[H]C(C)=O.O=S([O-])[O-].[H+]
Status: approved, chemically balanced.
Cross-references: MetaCyc RXN-20702; KEGG R12763

Enzymes curated in Swiss-Prot (4 proteins, 4 organisms):
- Bilophila wadsworthia (strain 3_1_6): islA, Isethionate sulfite-lyase (E5Y378; physiological direction left-to-right; experimental; PMID:30718429)
- Desulfovibrio desulfuricans (strain ATCC 27774 / DSM 6949 / MB): islA, Isethionate sulfite-lyase (B8J0R1; physiological direction left-to-right; experimental; PMID:30718429)
- Nitratidesulfovibrio vulgaris (strain ATCC 29579 / DSM 644 / CCUG 34227 / NCIMB 8303 / VKM B-1760 / Hildenborough) (Desulfovibrio vulgaris): iseG, Isethionate sulfite-lyase (Q727N1; physiological direction left-to-right; experimental; PMID:30962433)
- Oleidesulfovibrio alaskensis (strain ATCC BAA-1058 / DSM 17464 / G20) (Desulfovibrio alaskensis): islA, Isethionate sulfite-lyase (Q312S2; physiological direction left-to-right; curator inference; PMID:30718429)

Literature: PMID:30718429, PMID:30962433
